D-alanine biosynthesis in Vibrio vulnificus (strain CMCP6)

Class: Amino-acid biosynthesis

Sub-pathway: D-alanine from L-alanine
Step 1 of 1: Alanine racemase, gene alr (VV1_1393), UniProt Q8DCL0, EC 5.1.1.1
  L-alanine = D-alanine [RHEA:20249]
  Cofactors: pyridoxal 5'-phosphate
  Function: Catalyzes the interconversion of L-alanine and D-alanine. May also act on other amino acids.
  Evidence for the pathway: by sequence model
